SUL1 (SGD:S000000498)
Organism: Saccharomyces cerevisiae S288C
Type: Gene Ontology causal activity model

Annotated activities:
- SUL1 acts in transmembrane transport [mutant phenotype: PMID 7616962]
- SUL1 acts in sulfate transmembrane transport [mutant phenotype: PMID 7616962]
- SUL1 has sulfate transmembrane transporter activity [mutant phenotype: PMID 7616962]
Other statements:
- SUL1 (located in plasma membrane) [mutant phenotype: PMID 7616962]